# Transferred to 3.2.1.217
EC 3.1.1.119
Class: Hydrolases > Acting on ester bonds > Carboxylic-ester hydrolases

[Comment]
Transferred entry: exo-acting protein-alpha-N-acetylgalactosaminidase. The enzyme was discovered at the public-review stage to have been misclassified and so was withdrawn. See EC 3.2.1.217, exo-acting protein-alpha-N-acetylgalactosaminidase.

[History]
EC 3.1.1.119 created 2022, deleted 2022
